MNXR163138: Metabolism (Formation/Degradation) of TyrCysGly

Reaction: glycine + L-cysteine + L-tyrosine = Tyrosyl-Cysteinyl-Glycine + 2 H2O
Mass and charge balanced.
Compounds:
- glycine (MNXM29; chebi:57305), C2H5NO2, charge 0, SMILES [NH3+]CC(=O)[O-]
- L-cysteine (MNXM738068; chebi:35235), C3H7NO2S, charge 0, SMILES [NH3+][C@@H](CS)C(=O)[O-]
- L-tyrosine (MNXM76; chebi:58315), C9H11NO3, charge 0, SMILES [NH3+][C@@H](CC1=CC=C(O)C=C1)C(=O)[O-]
- Tyrosyl-Cysteinyl-Glycine (MNXM744962; biggM:tyrcysgly), C14H19N3O5S, charge 0, SMILES N[C@H](CC1=CC=C(O)C=C1)C(=O)N[C@@H](CS)C(=O)NCC(=O)O
- H2O (WATER; mnx:WATER), H2O, charge 0, SMILES [H]O[H]

The same reaction in each source database:
- BiGG TYRCYSGLYr (Metabolism (Formation/Degradation) of TyrCysGly): L-Cysteine + Glycine + L-Tyrosine = 2 H2O H2O + Tyrosyl-Cysteinyl-Glycine
- VMH TYRCYSGLYr: 2 Water + Tyrosyl-Cysteinyl-Glycine => L-cysteine + Glycine + L-tyrosine
